Mycinamicin IV (cpd20107) in ModelSEED biochemistry

formula C37H62NO11, charge 1, mass 695.0; SMILES CC[C@H]1OC(=O)/C=C/[C@H](C)[C@@H](O[C@@H]2O[C@H](C)C[C@H]([NH+](C)C)[C@H]2O)[C@@H](C)C[C@@H](C)C(=O)/C=C/C=C/[C@@H]1CO[C@@H]1O[C@H](C)[C@@H](O)[C@@H](OC)[C@H]1OC; InChIKey DBTIHDIIXPQOFR-JMHKOBKLSA-O

Synonyms: [(2R,3R,4E,6E,9R,11S,12S,13S,14E)-2-ethyl-9,11,13-trimethyl-8,16-dioxo-12-{[3,4,6-trideoxy-3-(dimethylazaniumyl)-beta-D-xylo-hexopyranosyl]oxy}oxacyclohexadeca-4,6,14-trien-3-yl]methyl 6-deoxy-2,3-di-O-methyl-beta-D-allopyranoside; mycinamicin IV cation

KEGG C18846; MetaCyc CPD-13821; ChEBI 63310

Formed in:
- S-Adenosyl-L-methionine + Mycinamicin III <=> S-Adenosyl-homocysteine + H+ + Mycinamicin IV (rxn16664, EC 2.1.1.237)
- H2O [inside] + ATP [inside] + Mycinamicin IV [inside] => ADP [inside] + Phosphate [inside] + H+ [inside] + Mycinamicin IV [outside] (rxn18763, EC 3.6.3.44)
Consumed in:
- NADPH + O2 + H+ + Mycinamicin IV => H2O + NADP + mycinamicin I (rxn40530, EC 1.14.13.-)
- NADPH + O2 + H+ + Mycinamicin IV => H2O + NADP + Mycinamicin V (rxn43347)